A glycan

Properties
- Mass: 406.4 (PP-Dol)
- Composition: (GlcNAc)2 (PP-Dol)1

Name of this glycan: (GlcNAc)2 (PP-Dol)1
KEGG glycan G10046

Cross-references
- CCSD
- GlyTouCan: G19234OH
- JCGGDB: JCGG-STR007341
